Cog7 (MGI:MGI:2685013)
GO-CAM causal activity model. Organism: Mus musculus.

Annotated activities:
- Cog7 has no recorded molecular function [GO_REF:0000015]
Other statements:
- Cog7 (located in Golgi apparatus) [GO_REF:0000008]